Pathway figure: TCM ameliorates DKD by modulating mTOR-mediated oxidative stress and nutrient sensing pathways
Paper: mTOR-mediated nutrient sensing and oxidative stress pathways regulate autophagy: a key mechanism for traditional Chinese medicine to improve diabetic kidney disease. Liu Li, et al. Front Pharmacol. 2025;16(NA). PMC12055823, F4
Possible Homo sapiens genes, matched automatically to the figure's text: SIRT1, TSC2, RHEB, ULK1, MTOR

Caption: TCM ameliorates DKD by modulating mTOR-mediated oxidative stress and nutrient sensing pathways. Under hyperglycemic conditions, aberrant activation of mTOR-associated signaling pathways leads to dysregulated nutrient sensing and oxidative stress, resulting in mitochondrial dysfunction, suppressed autophagy, and aggravated renal injury. The figure highlights TCM compounds primarily targeting the SIRT1/AMPK/mTOR and PI3K/AKT/mTOR signaling axes. These phytochemicals are categorized into terpenoids, flavonoids, alkaloids, anthraquinones, and other classes
